Innate immune response against rotavirus in intestinal epithelial cells (IECs)
Intestinal Innate Antiviral Immunity and Immunobiotics: Beneficial Effects against Rotavirus Infection. Julio Villena, et al. Front Immunol. 2016;7:563. PMC5136547, F1

Innate immune response against rotavirus in intestinal epithelial cells (IECs). Rotavirus double-strand genomic RNA activates toll-like receptor 3 (TLR3), retinoic acid-inducible gene-I (RIG-I), and melanoma differentiation-associated gene-5 (MDA-5), which are pattern recognition receptors (PRRs) expressed in IECs. Cellular signaling cascades are activated and converge at the level of interferon (IFN) regulatory factor-3 (IRF3) that upregulate the expression of type I (IFN-α, IFN-β) and type III (IFNλ1, IFNλ2/3) IFN, which in turn induces the synthesis of IFN-stimulated genes with antiviral activities (MxA, Mx1, RNase L, OAS, PKR). Antiviral PRRs also activate nuclear factor κB (NF-κB) pathway and induce the secretion of proinflammatory cytokines and chemokines (IL-6, IL-8, MCP-1, CXCL10). Those effects could be imitated in vitro and in vivo by administration of the dsRNA synthetic analog poly(I:C).

Possible Homo sapiens genes, matched automatically to the figure's text: TYK2, JAK1, STAT1, STAT2, TLR3, TRAF3, TRAF6, MAVS, IRF3, JUN, FOS, RNASEL, RNASE1, CXCL10
